ADAM12: pathway-derived functional interactions
Reactome functional interaction network. Organism: Homo sapiens.

- ADAM12 acts on [activation, catalysis] EGF.
- ADAM12 acts on [activation] DLL1.
- ADAM12 is acted on by [activation] PRKCA, PRKCB.
- ADAM12 is functionally linked, without direction, to [same complex, shared input] ITGA9, ITGB1, SDC4, SH3PXD2A.